Organism: Homo sapiens
Source: Ramilowski location, location

Members (5):
1. ANKS1B, FRMPD4, OPHN1, SEPTIN11, SRGAP2

Category: dendritic spine